fructan degradation locus of Anaerostipes caccae L1-92 DSM 14662 (PUL0641)
============================================================

Experimentally studied polysaccharide utilization locus (dbCAN-PUL).
Substrate: fructan
Direction: degradation
Organism: Anaerostipes caccae L1-92 DSM 14662
Genome: NZ_DS499729.1, 73694-81982
Loci: ANACAC_RS03035-ANACAC_RS03070 (ANACAC_00493-ANACAC_00500)
Evidence: recombinant protein expression
PMID: 33439065
CAZyme families: GH32
Paper: Characterization of fructooligosaccharide metabolism and fructooligosaccharide-degrading enzymes in human commensal butyrate producers. 33439065, Gut Microbes. 2021 Jan-Dec;13(1):1-20. doi: 10.1080/19490976.2020.1869503.

Butyrate produced by gut microbiota has multiple beneficial effects on host health, and oligosaccharides derived from host diets and glycans originating from host mucus are major sources of its production. A significant reduction of butyrate-producing bacteria has been reported in patients with inflammatory bowel diseases and colorectal cancers. Although gut butyrate levels are important for host health, oligosaccharide metabolic properties in butyrate producers are poorly characterized. We studied the metabolic properties of fructooligosaccharides (FOSs) and other prebiotic oligosaccharides (i.e. raffinose and xylooligosaccharides; XOSs) in gut butyrate producers. 1-Kestose (kestose) and nystose, FOSs with degrees of polymerization of 3 and 4, respectively, were also included. Fourteen species of butyrate producers were divided into four groups based on their oligosaccharide metabolic properties, which are group A (two species) metabolizing all oligosaccharides tested, group F (four species) metabolizing FOSs but not raffinose and XOSs, group XR (four species) metabolizing XOSs and/or raffinose but not FOSs, and group N (four species) metabolizing none of the oligosaccharides tested. Species assigned to groups A and XR are rich glycoside hydrolase (GH) holders, whereas those in groups F and N are the opposite. In total, 17 enzymes assigned to GH32 were observed in nine of the 14 butyrate producers tested, and species that metabolized FOSs had at least one active GH32 enzyme. The GH32 enzymes were divided into four clusters by phylogenetic analysis. Heterologous gene expression analysis revealed that the GH32 enzymes in each cluster had similar FOS degradation properties within clusters, which may be linked to the conservation/substitution of amino acids to bind with substrates in GH32 enzymes. This study provides important knowledge to understand the impact of FOS supplementation on the activation of gut butyrate producers. Abbreviations: SCFA, short chain fatty acid; FOS, fructooligosaccharide; XOS, xylooligosaccharide; CAZy, Carbohydrate Active Enzymes; CBM, carbohydrate-binding module; PUL, polysaccharide utilization locus; S6PH sucrose-6-phosphate hydrolase.

Genes in order:

ANACAC_RS03030, 1-8 (-): DUF1700 domain-containing protein
ANACAC_RS03035, 1-318 (-): transcription factor, PadR,DBD-SUPERFAMILY + 0043935
ANACAC_RS03040, 477-1448 (-): signal transduction protein, PfkB
ANACAC_RS03045, 1445-2908 (-): CAZyme, GH32
ANACAC_RS03050, 2919-4832 (-): transporter, TC 4.A.1.2.12
ANACAC_RS03055, 5003-6037 (-): hypothetical protein
ANACAC_RS03060, 6034-6588 (-): transcription factor, GerE
ANACAC_RS03065, 6716-7705 (-): transcription factor, LacI,DBD-SUPERFAMILY + 0036955
ANACAC_RS03070, 7846-8289 (+): transcription factor, MarR,DBD-SUPERFAMILY + 0040517
ANACAC_RS03075, 8286-8289 (+): flavodoxin domain-containing protein